Regulon: SAM_alpha regulon
Species: Azorhizobium caulinodans ORS 571
Database: RegPrecise 3
Biological process: Methionine biosynthesis
Effector: S-adenosylmethionine
Regulator family: RF00521
Regulog: SAM_alpha - Rhizobiales
Regulator type: RNA regulatory element
Size: 1 genes in 1 operons
Method: comparative genomics reconstruction; positions are relative to the first gene's start codon

Regulated operons:
Operon metY
  Element: CCCCGGCTCGTGGAG... at -131 (score 58.5)
  metY (AZC_4021): O-succinylhomoserine sulfhydrylase (EC 2.5.1.48) / O-acetylhomoserine sulfhydrylase (EC 2.5.1.49)
